Rifamycin-Tetraketide-Acps (cpd28117) in ModelSEED biochemistry

formula C29H43N4O13PR2S, charge 0; SMILES *[NH2+][C@@H](COP(=O)([O-])OCC(C)(C)[C@@H](O)C(=O)NCCC(=O)NCCSC(=O)C(C)C(=O)CC(=O)C(C)C(O)c1cc(N)cc(O)c1)C(*)=O

Synonyms: 7-(3-amino-5-hydroxyphenyl)-7-hydroxy-2,6-dimethyl-3,5-dioxoheptanoyl-[rifamycin PKS]; a 8-(3-amino-5-hydroxyphenyl)-8-hydroxy-3,7-dimethyloctane-2,4,6-trione -[PKS-acp]; a rifamycin tetraketide-[PKS-acp] intermediate; tetraketide-[rifamycin PKS]

MetaCyc Rifamycin-Tetraketide-Acps

Formed in:
- NADPH + 4 H+ + Malonyl-CoA + 2 D-methylmalonyl-CoA + Amino-Hydroxybenzoyl-Acps <=> NADP + 3 CoA + 3 CO2 + Rifamycin-Tetraketide-Acps (rxn25687)
- NADPH + 4 H+ + Malonyl-CoA + 2 D-methylmalonyl-CoA + 3-amino-5-hydroxybenzoyl-[rifamycin PKS] <=> NADP + 3 CoA + 3 CO2 + Rifamycin-Tetraketide-Acps (rxn58166)
Consumed in:
- Rifamycin-Tetraketide-Acps <=> Rifamycin-Cyc-Pentaketide-Acps (rxn25688)
- NADPH + O2 + H+ + Rifamycin-Tetraketide-Acps <=> H2O + NADP + 7-(3-amino-2,5-dihydroxyphenyl)-7-hydroxy-2,6-dimethyl-3,5-dioxoheptanoyl-[rifamycin PKS] (rxn58226)